Ortholog: signal transducing adaptor molecule
KEGG ortholog K04705
Symbol: STAM

Pathways
Endocytosis (map04144)
JAK-STAT signaling pathway (map04630)

Functional classification
KEGG Orthology (KO) > Brite Hierarchies > Protein families: genetic information processing > Membrane trafficking
Membrane trafficking > Endosome - Lysosome transport > Endosomal sorting complexes required for transport (ESCRT) > ESCRT-0 complex

Genes in model organisms
Homo sapiens (human): STAM2, STAM
Mus musculus (house mouse): Stam, Stam2
Drosophila melanogaster (fruit fly): Stam
Caenorhabditis elegans (nematode): stam-1
Saccharomyces cerevisiae (budding yeast): HSE1
Rattus norvegicus (rat): Stam2, Stam
Danio rerio (zebrafish): stam, stam2
Schizosaccharomyces pombe (fission yeast): hse1

References
Bilodeau PS et al. The Vps27p Hse1p complex binds ubiquitin and mediates endosomal protein sorting. Nat Cell Biol 4:534-9 (2002) doi:10.1038/ncb815
Mizuno E et al. STAM proteins bind ubiquitinated proteins on the early endosome via the VHS domain and ubiquitin-interacting motif. Mol Biol Cell 14:3675-89 (2003) doi:10.1091/mbc.E02-12-0823
